ATF6 (activating transcription factor 6)
Signalling relations curated in SPIKE. Organism: Homo sapiens.

- Upstream: HSPA5 inhibits (-) ATF6 by physical interaction [Gorman 2008, PMID 18624755]
- Interacts with: NFYC (Y2H) [PMID 20936779]; ATF6 [PMID 12805554]; ATF6 [PMID 12805554]; CREB3L3 (Y2H) [PMID 17145710]; XBP1 (IP) [PMID 16189514]; CREB1 (Y2H) [PMID 20936779]